Causal activity model. Organism: Xenopus tropicalis.

1. activity of tyr [mutant phenotype: PMID 23106502]
   is causally upstream of or within step 2 (pigment metabolic process involved in developmental pigmentation) [mutant phenotype: PMID 23106502]

2. pigment metabolic process involved in developmental pigmentation
   occurs in: epidermis [PMID 23106502]

Gene products: tyr

Model: enabled by tyr Xenopus